phosphatidylglycerol:membrane-derived-oligosaccharide-D-glucose glycerophosphotransferase
KEGG reaction R05081

Equation:
Phosphatidylglycerol + Diglucosyldiacylglycerol <=> 1,2-Diacyl-sn-glycerol + Glycerophosphoglycoglycerolipid

Compounds:
- Phosphatidylglycerol (C00344, C8H13O10PR2)
- 1,2-Diacyl-sn-glycerol (C00641, C5H6O5R2)
- Diglucosyldiacylglycerol (C06040, C17H26O15R2)
- Glycerophosphoglycoglycerolipid (C06041, C20H33O20PR2)

Substrate-product pairs:
- Phosphatidylglycerol / 1,2-Diacyl-sn-glycerol (RC00017)
- Diglucosyldiacylglycerol / Glycerophosphoglycoglycerolipid (RC00017)

Pathways:
- Glycerolipid metabolism (map00561)
- Metabolic pathways (map01100)

Enzymes:
- phosphatidylglycerol---membrane-oligosaccharide glycerophosphotransferase (EC 2.7.8.20)

Orthologs:
- lipoteichoic acid synthase (ltaS, K19005)

Comment:
- Same as: R12900
